Organism: Corynebacterium jeikeium (strain K411)

Sub-pathway: isopentenyl diphosphate from 1-deoxy-D-xylulose 5-phosphate
Step 1 of 6: 1-deoxy-D-xylulose 5-phosphate reductoisomerase, gene dxr (jk1167), UniProt Q4JV26, EC 1.1.1.267
  1-deoxy-D-xylulose 5-phosphate + NADPH + H(+) => 2-C-methyl-D-erythritol 4-phosphate + NADP(+) [RHEA:13717]
  Cofactors: Mg(2+), Mn(2+)
  Function: Catalyzes the NADPH-dependent rearrangement and reduction of 1-deoxy-D-xylulose-5-phosphate (DXP) to 2-C-methyl-D-erythritol 4-phosphate (MEP).
  Evidence for the pathway: by sequence model
Step 2 of 6: 2-C-methyl-D-erythritol 4-phosphate cytidylyltransferase, gene ispD (jk0308), UniProt Q4JXJ7, EC 2.7.7.60
  2-C-methyl-D-erythritol 4-phosphate + CTP + H(+) = 4-CDP-2-C-methyl-D-erythritol + diphosphate [RHEA:13429]
  Evidence for the pathway: by sequence model
Step 3 of 6: 4-diphosphocytidyl-2-C-methyl-D-erythritol kinase, gene ispE (jk1510), UniProt Q4JU24, EC 2.7.1.148
  4-CDP-2-C-methyl-D-erythritol + ATP = 4-CDP-2-C-methyl-D-erythritol 2-phosphate + ADP + H(+) [RHEA:18437]
  Function: Catalyzes the phosphorylation of the position 2 hydroxy group of 4-diphosphocytidyl-2C-methyl-D-erythritol.
  Evidence for the pathway: by sequence model
Step 4 of 6: 2-C-methyl-D-erythritol 2,4-cyclodiphosphate synthase, gene ispF (jk0309), UniProt Q4JXJ6, EC 4.6.1.12
  4-CDP-2-C-methyl-D-erythritol 2-phosphate = 2-C-methyl-D-erythritol 2,4-cyclic diphosphate + CMP [RHEA:23864]
  Cofactors: a divalent metal cation
  Function: Involved in the biosynthesis of isopentenyl diphosphate (IPP) and dimethylallyl diphosphate (DMAPP), two major building blocks of isoprenoid compounds. Catalyzes the conversion of 4-diphosphocytidyl-2-C-methyl-D-erythritol 2-phosphate (CDP-ME2P) to 2-C-methyl-D-erythritol 2,4-cyclodiphosphate (ME-CPP) with a corresponding release of cytidine 5-monophosphate (CMP).
  Evidence for the pathway: by sequence model
Step 5 of 6: 4-hydroxy-3-methylbut-2-en-1-yl diphosphate synthase (flavodoxin), gene ispG (jk1165), UniProt Q4JV28, EC 1.17.7.3
  (2E)-4-hydroxy-3-methylbut-2-enyl diphosphate + oxidized [flavodoxin] + H2O + 2 H(+) = 2-C-methyl-D-erythritol 2,4-cyclic diphosphate + reduced [flavodoxin] [RHEA:43604]
  Cofactors: [4Fe-4S] cluster
  Evidence for the pathway: by sequence model

Pathway: isopentenyl diphosphate biosynthesis via DXP pathway (isoprenoid biosynthesis) in Corynebacterium jeikeium (strain K411).
